CUL3: pathway-derived functional interactions
Reactome functional interaction network. Organism: Homo sapiens.

CUL3 acts on [activation] KAT5.
CUL3 acts on [catalysis] NF1, SPRED1.
CUL3 acts on and is acted on by [catalysis, same complex, shared input] KEAP1, RBX1.
CUL3 is acted on by [activation] DZIP1.
CUL3 is acted on by [catalysis, inhibition, same complex, shared input] NFE2L2.
CUL3 is acted on by [catalysis, shared input] PSMA3.
CUL3 is acted on by [catalysis] ADRM1, COPS2, COPS3, COPS4, COPS5, COPS6, COPS7A, COPS7B, COPS8, GPS1, PSMA1, PSMA2, PSMA4, PSMA5, PSMA6, PSMA7, PSMB1, PSMB2, PSMB3, PSMB4, PSMB5, PSMB6, PSMB7, PSMC1, PSMC2, PSMC3, PSMC4, PSMC5, PSMC6, PSMD1, PSMD11, PSMD12, PSMD13, PSMD14, PSMD2, PSMD3, PSMD6, PSMD7, PSMD8, SEM1.
CUL3 is functionally linked, without direction, to [catalysis, inhibition, shared input] RPS27A, UBA52, UBB, UBC.
CUL3 is functionally linked, without direction, to [same complex, same reaction, shared input] SQSTM1.
CUL3 is functionally linked, without direction, to [same complex, shared input] AURKB, BIRC5, CAND1, CCDC22, CDCA8, COMMD1, DVL1, DVL2, DVL3, GLI2, GLI3, INCENP, MAP1LC3B, NEDD8, NPLOC4, RHOBTB1, RHOBTB2, RHOBTB3, SESN1, SESN2, UBE2M, UBXN7, UFD1, VCP.
CUL3 is functionally linked, without direction, to [same complex] BTBD1, BTBD6, GAN, KBTBD13, KBTBD6, KBTBD7, KBTBD8, KCTD6, KCTD7, KLHL11, KLHL12, KLHL13, KLHL2, KLHL20, KLHL21, KLHL22, KLHL25, KLHL3, KLHL41, KLHL42, KLHL5, KLHL9, SPOP, ZBTB16.
CUL3 is functionally linked, without direction, to [same reaction] AMER1, ATF2, BRCA1, CDKN1A, DPP3, PALB2.